hsa-miR-4456
Homo sapiens, miRTarBase

Content: experimentally tested microRNA to target interactions; genes are those of the organism named

Weak evidence from HITS-CLIP, PMID 19536157 (3):
- ZNF419 (zinc finger protein 419)
- FEM1A (fem-1 homolog A)
- FAM174C (family with sequence similarity 174 member C)

Weak evidence from HITS-CLIP, PMID 23824327 (9):
ANKRD45, PPM1L, FJX1, FAM216B, SNRPD3, CYCS, CAPN7, SERF1A, SERF1B

Weak evidence from HITS-CLIP, PMID 27418678 (1):
PHETA1

Weak evidence from HITS-CLIP, PMID 28735896 (1):
DLK1

Weak evidence from PAR-CLIP, PMID 20371350 (7):
ENTPD4, PEDS1, PEDS1-UBE2V1, PODXL, PPIC, TBC1D4, UBE2V1

Weak evidence from PAR-CLIP, PMID 21572407 (2):
- ADM (adrenomedullin)
- NUCKS1 (nuclear casein kinase and cyclin dependent kinase substrate 1)

Weak evidence from PAR-CLIP, PMID 22012620 (3):
- IGF1R (insulin like growth factor 1 receptor)
- TXNL1 (thioredoxin like 1)
- LINC03122 (long independently transcribed non-coding RNA 3122)

Weak evidence from PAR-CLIP, PMID 22100165 (1):
- NUDT16 (nudix hydrolase 16)

Weak evidence from PAR-CLIP, PMID 23446348 (2):
- BBX (BBX high mobility group box domain containing)
- ZNF394 (zinc finger protein 394)

Weak evidence from PAR-CLIP, PMID 23592263 (7):
MEX3A, SIX5, ZER1, MRPL12, ABCC6, C8orf58, PPIA

Weak evidence from PAR-CLIP, PMID 24398324 (1):
USP53

Weak evidence from PAR-CLIP, PMID 26701625 (12):
- MAP2K3 (mitogen-activated protein kinase kinase 3)
- TM9SF4 (transmembrane 9 superfamily member 4)
- BCL9L (BCL9 like)
- ZNF609 (zinc finger protein 609)
- RHOA (ras homolog family member A)
- FGF19 (fibroblast growth factor 19)
- NUDT3 (nudix hydrolase 3)
- POLR2E (RNA polymerase II, I and III subunit E)
- NPLOC4 (NPL4 homolog, ubiquitin recognition factor)
- NCLN (nicalin)
- REPIN1 (replication initiator 1)
- HNRNPUL1 (heterogeneous nuclear ribonucleoprotein U like 1)

Weak evidence from PAR-CLIP, PMID 27292025 (6):
MDK, MYBL2, POFUT3, CLASP1, LGALS3BP, YPEL4
